# Citalopram hydrochloride
KEGG drug D07705
Also called: Seropram (TN)

[Properties]
Formula: C20H21FN2O. HCl
Exact mass: 360.1405
Mol weight: 360.85

[Efficacy]
Antidepressant, Selective serotonin reuptake inhibitor (SSRI)

[Targets]
SLC6A4 (HTT)

[Pathways of the targets]
Serotonergic synapse (hsa04726)

[Metabolism]
Enzyme: CYP3A4, CYP2D6
Transporter: ABCB1

[Interactions]
CYP inhibition: CYP2C19

[Class]
Neuropsychiatric agent
DG01659  Selective serotonin reuptake inhibitor (SSRI)
Metabolizing enzyme substrate
DG01644  CYP2D6 substrate
DG01633  CYP3A/CYP3A4 substrate
DG02913  CYP3A4 substrate
Metabolizing enzyme inhibitor
DG01933  CYP2C19 inhibitor
Transporter substrate
DG01665  ABCB1 substrate

[Classification]
Anatomical Therapeutic Chemical (ATC) classification > N NERVOUS SYSTEM > N06 PSYCHOANALEPTICS > N06A ANTIDEPRESSANTS > N06AB Selective serotonin reuptake inhibitors > N06AB04 Citalopram
Drug groups > Neuropsychiatric agent > DG01659  Selective serotonin reuptake inhibitor (SSRI) > DG00943  Citalopram
Drug groups > Metabolizing enzyme substrate > DG01644  CYP2D6 substrate > DG00943  Citalopram
Drug groups > Metabolizing enzyme substrate > DG01633  CYP3A/CYP3A4 substrate > DG02913  CYP3A4 substrate > DG00943  Citalopram
Drug groups > Metabolizing enzyme inhibitor > DG01933  CYP2C19 inhibitor > DG00943  Citalopram
Drug groups > Transporter substrate > DG01665  ABCB1 substrate > DG00943  Citalopram
Target-based classification of drugs > Transporters > Solute carrier family > SLC6 > SLC6A4 (HTT)
Drug metabolizing enzymes and transporters [br08309.html] > Drug metabolizing enzymes
Drug metabolizing enzymes and transporters [br08309.html] > Drug transporters

[Comment]
Citalopram derivative
ATC code: N06AB04
Chemical structure group: DG00943
Product (DG00943): D00822<US>

[Cross-references]
CAS: 85118-27-0
PubChem: 51092002
LigandBox: D07705
J-GLOBAL: J311.856H
